# BaeS (Signal transduction histidine-protein kinase BaeS, baeS, UniProt P30847)

Organism: Escherichia coli K-12
EC: 2.7.13.3

## Reactions it takes part in
BaeS + Adenosine triphosphate =>  BaeS-Phis250 + Adenosine diphosphate

## Function
Signal transduction mechanisms. Member of the two-component regulatory system BaeS/BaeR. May activate BaeR by phosphorylation.